Candidate Homo sapiens genes, from OCR of the figure and alias matching: SMO, JAK2, BCR, GRB2, CRKL, GAB2, CTNNB1, MTOR, GLI1

Caption: BCR-ABL1 dimerizes leading to autophosphorylation at tyrosine 177 of BCR. This serves as a docking point for the GRB2/GAB2/SOS complex which activates multiple signaling pathways, including PI3K/AKT and MAPK. Autophosphorylation of key residues in the BCR-ABL1 kinase domain also in turn activate the JAK/STAT pathway likely via activation of JAK2 and direct phosphorylation of STAT5. In the setting of BCR-ABL1 TKI resistance, extracellular growth factors can act via the JAK/STAT pathway to sustain cell growth. Leukemia stem cells may uniquely depend on WNT/β-catenin and SHH/SMO signaling for survival in the face of BCR-ABL1 kinase inhibition.
Paper: Response and Resistance to BCR-ABL1-Targeted Therapies. Theodore P. Braun, et al. Cancer Cell. ;37(4):530-542. PMC7722523, F1
Pathway figure: Molecular Pathway Activation Downstream of BCR-ABL1
